PBK_Cd (SBML model, repository fair-pbk/pbk-cd)

Compartments: default_compartment (size 1); metallothionein (size 1); liver (size 0.0984606) ; kidney (size 0.0157537) ; feces (size 1) ; urine (size 1) ; gut (size 0.0716793) ; lung (size 0.0267813) ; blood plasma (size 0.172109) ; red blood cells (size 0.127211); Rest of the body (size 3.42643) 

Species
- amount of chemical in gut: symbol AGut; in gut; initial 0
- amount of chemical in liver: symbol ALiver; in liver; initial 0
- amount of chemical in kidney: symbol AKidney; in kidney; initial 0
- Amount in lungs: symbol ALung; in lung; initial 0
- Amount in urine: symbol AUrine; in urine; initial 0
- Amount in feces: symbol AFeces; in feces; initial 0
- amount of chemical in plasma: symbol APlasma; in blood plasma; initial 0
- Amount in red blood cells: symbol ARBC; in red blood cells; initial 0
- Amount in metallothionein: symbol AMetallothionein; in metallothionein; initial 0
- Rest of the body: symbol AOthers; in Rest of the body; initial 0
- Amount of intestine: symbol AIntestine; in default_compartment; initial 0

Reactions
1. _J0: amount of chemical in gut <=> amount of chemical in plasma
   rate = Gut_Plasma
2. _J1: amount of chemical in gut <=> Amount in metallothionein
   modifier: Amount in lungs
   rate = AGut * Ka * Fabs + ALung * K_Lung_Intestine * Fabs - Gut_Plasma
3. _J2: amount of chemical in gut <=> Amount in feces
   rate = AGut * (1 - Fabs)
4. _J3: Amount in lungs <=> amount of chemical in plasma
   rate = Lung_Plasma
5. _J4: Amount in lungs <=> Amount in metallothionein
   rate = ALung * K_Inhalation_Uptake - Lung_Plasma
6. _J5: Amount in lungs <=> Amount of intestine
   rate = ALung * K_Lung_Intestine
7. _J6: amount of chemical in plasma <=> Rest of the body
   rate = APlasma * K_Plasma_Others
8. _J7: amount of chemical in plasma <=> Amount in red blood cells
   rate = APlasma * K_Plasma_RBC
9. _J8: amount of chemical in plasma <=> Amount in feces
   rate = APlasma * K_Plasma_Feces
10. _J9: amount of chemical in plasma <=> amount of chemical in liver
   rate = APlasma * K_Plasma_Liver
11. _J10: Amount in red blood cells <=> Amount in metallothionein
   rate = ARBC * K_RBC_Metallothionein
12. _J11: Amount in metallothionein <=> amount of chemical in kidney
   rate = AMetallothionein * K_Metallothionein_Kidney
13. _J12: Amount in metallothionein <=> Amount in urine
   rate = AMetallothionein * (1 - K_Metallothionein_Kidney)
14. _J13: amount of chemical in liver <=> amount of chemical in plasma
   rate = ALiver * K_Liver_Plasma
15. _J14: amount of chemical in liver <=> Amount in metallothionein
   rate = ALiver * K_Liver_Metallothionein
16. _J15: amount of chemical in liver <=> Amount in feces
   rate = ALiver * K_Liver_Feces
17. _J16: amount of chemical in kidney <=> amount of chemical in plasma
   rate = AKidney * K_Kidney_Plasma
18. _J17: amount of chemical in kidney <=> Amount in urine
   rate = AKidney * K_Kidney_Urine
19. _J18: Rest of the body <=> amount of chemical in plasma
   rate = AOthers * K_Others_Plasma

Rules and equations
- Liver = VLiverc * BW
- Kidney = VKidneyc * BW
- Gut = VGutc * BW
- Lung = VLungc * BW
- Plasma = VBlood * (1 - HCT)
- RBC = VBlood * HCT
- Others = BW - (Liver + Kidney + Gut + Lung + VBlood)
- BW = f_BW(Age) * DeltaBW
- Age = time / 365
- K_Metallothionein_Kidney = f_Metallothionein_Kidney(Age)
- K_Kidney_Urine = f_Kidney_Urine(Age, Increase_Cd_Urine)
- VBlood = VBloodc * BW
- Uptake = AGut * Ka * Fabs + ALung * K_Inhalation_Uptake + ALung * K_Lung_Intestine * Fabs
- Uptake_Metallothionein = F_Uptake_Metallothionein * Uptake
- Gut_Plasma_NoLimit = (1 - F_Uptake_Metallothionein) * AGut * Ka * Fabs + ALung * K_Lung_Intestine * Fabs
- Gut_Plasma_Limit = AGut * Ka * Fabs + ALung * K_Lung_Intestine * Fabs - Max_Metallothionein * (AGut * Ka * Fabs + ALung * K_Lung_Intestine * Fabs) / Uptake
- Gut_Plasma = {Gut_Plasma_NoLimit if Uptake_Metallothionein < Max_Metallothionein; otherwise Gut_Plasma_Limit}
- Lung_Plasma_NoLimit = (1 - F_Uptake_Metallothionein) * ALung * K_Inhalation_Uptake
- Lung_Plasma_Limit = ALung * K_Inhalation_Uptake - Max_Metallothionein * ALung * K_Inhalation_Uptake / Uptake
- Lung_Plasma = {Lung_Plasma_NoLimit if Uptake_Metallothionein < Max_Metallothionein; otherwise Lung_Plasma_Limit}

Functions
- f_BW(Age) = 3.93843 + 0.75182 * Age * 12 - 0.0202379 * (Age * 12)^2 + 0.000292168 * (Age * 12)^3 - 2.06762e-06 * (Age * 12)^4 + 8.469e-09 * (Age * 12)^5 - 2.18843e-11 * (Age * 12)^6 + 3.69978e-14 * (Age * 12)^7 - 4.09908e-17 * (Age * 12)^8 + 2.8748e-20 * (Age * 12)^9 - 1.15973e-23 * (Age * 12)^10 + 2.0526e-27 * (Age * 12)^11
- f_Metallothionein_Kidney(Age) = {0.95 if Age < 30; otherwise 0.95 - 0.95 / 3 * (Age - 30) / 50}
- f_Kidney_Urine(Age, Increase_Cd_Urine) = {0.00014 if Age < 30; otherwise 0.00014 + Increase_Cd_Urine * (Age - 30)}

Parameters
DeltaBW (Variability on bodyweight) = 1 dimensionless; Fabs (Fraction absorbed in intestine) = 0.048 dimensionless; Ka (Transfer from intestine to total uptake) = 0.05 86400*second^-1; K_Inhalation_Uptake (Transfer from lung to total intake) = 0.05 86400*second^-1; K_Lung_Intestine (Rate of absorption from Lung to intestine) = 0.005 86400*second^-1; F_Uptake_Metallothionein (Fraction of uptake pool transferred to metallothionein) = 0.25 dimensionless; Max_Metallothionein (Maximal dose in metallothionein added daily) = 1 10^-6 gram 86400*second^-1; K_Plasma_Others (Transfer from plasma to the rest of the body) = 0.44 86400*second^-1; K_Others_Plasma (Transfer from rest of the body to plasma) = 0.00014 86400*second^-1; K_Plasma_Feces (Transfer from plasma to feces) = 0.27 86400*second^-1; K_Plasma_Liver (Transfer from plasma to liver) = 0.25 86400*second^-1; K_Liver_Plasma (Transfer from liver to plasma) = 3e-05 86400*second^-1
K_Liver_Metallothionein (Transfer from liver to metallothionein) = 0.00016 86400*second^-1; K_Liver_Feces (Transfer from liver to feces) = 5e-05 86400*second^-1; K_RBC_Metallothionein (Transfer from reb blood cells to metallothionein) = 0.012 86400*second^-1; K_Kidney_Plasma (Transfer from kidney to plasma) = 1e-05 86400*second^-1; Increase_Cd_Urine (Temporal factor increasing Cd elimination in urine) = 1.1e-06 86400*second^-1; K_Plasma_RBC (Transfer from plasma to red blood cells) = 0.04 86400*second^-1; VLiverc (Fraction of volume of liver) = 0.025 dimensionless; VKidneyc (Fraction of volume of kidney) = 0.004 dimensionless; VGutc (Fraction of volume of gut) = 0.0182 dimensionless; VLungc (Fraction of volume of lung) = 0.0068 dimensionless; VBloodc (Fraction of volume of blood) = 0.076 dimensionless; HCT (Hematocrit) = 0.425 dimensionless